Type: protein
Organism: Homo sapiens

Curated causal relations that act on it:
1. PLK2 (Serine/threonine-protein kinase PLK2) up-regulates the activity of [this protein] by phosphorylation.
  Evidence (PMID 21382555; Homo sapiens): Inhibition of Ras and activation of Rap by Plk2. Plk2 phosphorylation of Ras and Rap regulators controls surface AMPARs.

Regulated entity: LRPAP1
Identifier: P30533
Protein name: Alpha-2-macroglobulin receptor-associated protein